Kinetic measurements of one enzymatic reaction
Vibrio proteolyticus: bacterial leucyl aminopeptidase (EC 3.4.11.10), Q01693. Source: Continuous spectrophotometric assay of peptide deformylase (PMID 9234895).
  forward direction; pH 7, 23 °C; kcat/Km(Met-Leu-p-nitroanilide) 7.5e+05 M^-1 s^-1, Km(Met-Leu-p-nitroanilide) 3.8e-05 ± 1.3e-06 M, kcat 28 ± 2 s^-1

Reaction: H2O + Met-Leu-p-nitroanilide <-> 4-Nitroaniline + Met-Leu (SABIO-RK)